Reaction: L-PHOSPHATIDATE (MNXM1107832) + H2O (WATER) = DIACYLGLYCEROL (MNXM1108365) + phosphate (MNXM9)
Mass and charge balanced.
Compounds:
- L-PHOSPHATIDATE (MNXM1107832; seedM:cpd27368), C5H5O8P*2, charge -2, SMILES [*]C(=O)OC[C@H](COP(=O)([O-])[O-])OC([*])=O
- H2O (WATER; mnx:WATER), H2O, charge 0, SMILES [H]O[H]
- DIACYLGLYCEROL (MNXM1108365; seedM:cpd26855), C5H6O5*2, charge 0, SMILES [*]C(=O)OCC(CO)OC([*])=O
- phosphate (MNXM9; chebi:43474), HO4P, charge -2, SMILES [H]OP(=O)([O-])[O-]

The same reaction in each source database:
- ModelSEED: H2O + L-PHOSPHATIDATE = Phosphate + DIACYLGLYCEROL

Names: phosphatidate phosphatase; 3-sn-phosphatidate phosphohydrolase; PAP, Lipin; PHOSPHATIDATE-PHOSPHATASE-RXN.c; acid phosphatidyl phosphatase; diacylglycerol-3-phosphate phosphohydrolase; phosphatic acid phosphatase; phosphatic acid phosphohydrolase; PHOSPHATIDATE-PHOSPHATASE-RXN.v; PHOSPHATIDATE-PHOSPHATASE-RXN.w; PHOSPHATIDATE-PHOSPHATASE-RXN.d; PHOSPHATIDATE-PHOSPHATASE-RXN.e
EC numbers: 3.1.3.4 (phosphatidate phosphatase)
Source identifiers: ModelSEED rxn20571, ModelSEED rxn20573, ModelSEED rxn20574, ModelSEED rxn28075, ModelSEED rxn38260
MetaNetX MNXR175643
